Abcc9, Dpm1 mouse PMID:24936167
Organism: Mus musculus
Type: Gene Ontology causal activity model

Activities:
1. activity of Abcc9 [mutant phenotype: PMID 24936167]
   is causally upstream of or within heart development [mutant phenotype: PMID 24936167]

2. activity of Abcc9 [mutant phenotype: PMID 24936167]
   is causally upstream of or within blood circulation [mutant phenotype: PMID 24936167]

3. activity of Abcc9 [mutant phenotype: PMID 24936167]
   is causally upstream of or within response to oxygen levels [mutant phenotype: PMID 24936167]

4. activity of Abcc9 [mutant phenotype: PMID 24936167]
   is causally upstream of or within response to estrogen [mutant phenotype: PMID 24936167]

5. activity of Dpm1 [direct assay: PMID 24936167]
   is causally upstream of or within response to oxygen levels [direct assay: PMID 24936167]
Other statements:
- Abcc9
- molecular_function
- response to estrogen

Gene products: Abcc9, Dpm1